Vitamin A
Oncorhynchus mykiss, Comparative Toxicogenomics Database, MeSH D014801

Interactions in context:
- [Vitamin A co-treated with Cholecalciferol co-treated with Vitamin E co-treated with Ascorbic Acid] inhibits the reaction [[cyhalothrin co-treated with chlorantranilipole] results in increased expression of AFP protein] (PMID 36813254)
- [Vitamin A co-treated with Cholecalciferol co-treated with Vitamin E co-treated with Ascorbic Acid] inhibits the reaction [[cyhalothrin co-treated with chlorantranilipole] results in increased expression of BCL2 protein] (PMID 36813254)
- [Vitamin A co-treated with Cholecalciferol co-treated with Vitamin E co-treated with Ascorbic Acid] inhibits the reaction [[cyhalothrin co-treated with chlorantranilipole] results in decreased expression of CDH1 protein] (PMID 36813254)
- [Vitamin A co-treated with Cholecalciferol co-treated with Vitamin E co-treated with Ascorbic Acid] inhibits the reaction [[cyhalothrin co-treated with chlorantranilipole] results in increased activity of GPT protein] (PMID 36813254)
- [Vitamin A co-treated with Cholecalciferol co-treated with Vitamin E co-treated with Ascorbic Acid] inhibits the reaction [[cyhalothrin co-treated with chlorantranilipole] results in increased expression of MKI67 protein] (PMID 36813254)
- [Vitamin A co-treated with Cholecalciferol co-treated with Vitamin E co-treated with Ascorbic Acid] inhibits the reaction [[cyhalothrin co-treated with chlorantranilipole] results in increased expression of TP53 protein] (PMID 36813254)

Effects on cell and tissue processes:
- [Vitamin A co-treated with Cholecalciferol co-treated with Vitamin E co-treated with Ascorbic Acid] inhibits the reaction [[cyhalothrin co-treated with chlorantranilipole] results in increased alkaline phosphatase activity], in Plasma (PMID 36813254)
- [Vitamin A co-treated with Cholecalciferol co-treated with Vitamin E co-treated with Ascorbic Acid] inhibits the reaction [[[cyhalothrin co-treated with chlorantranilipole] affects cholesterol metabolic process] which results in increased abundance of Cholesterol], in Plasma (PMID 36813254)
- [Vitamin A co-treated with Cholecalciferol co-treated with Vitamin E co-treated with Ascorbic Acid] inhibits the reaction [[[cyhalothrin co-treated with chlorantranilipole] affects cholesterol metabolic process] which results in increased abundance of Cholesterol, HDL], in Plasma (PMID 36813254)
- [Vitamin A co-treated with Cholecalciferol co-treated with Vitamin E co-treated with Ascorbic Acid] inhibits the reaction [[cyhalothrin co-treated with chlorantranilipole] results in increased collagen fibril organization], in Liver (PMID 36813254)
- [Vitamin A co-treated with Cholecalciferol co-treated with Vitamin E co-treated with Ascorbic Acid] inhibits the reaction [[[cyhalothrin co-treated with chlorantranilipole] affects glycogen metabolic process] which results in decreased abundance of Glycogen], in Hepatocytes (PMID 36813254)
- [Vitamin A co-treated with Cholecalciferol co-treated with Vitamin E co-treated with Ascorbic Acid] inhibits the reaction [[cyhalothrin co-treated with chlorantranilipole] results in increased leukocyte migration involved in inflammatory response], in Liver (PMID 36813254)
